A KEGG ortholog group

This ortholog is asperthecin polyketide synthase.
KEGG ortholog K15317
Symbol: APTA
